ZNF704 (Homo sapiens): relations recorded in Comparative Toxicogenomics Database
Pathway Commons computed the links between genes from records about chemicals. Many just mean that two genes share a chemical or a treatment in the cited papers.

ZNF704 has its expression controlled by NOG [PMID 27188386]; TGFB1 [PMID 30165855].
ZNF704 has its state changed by AQP7 [PMID 11972053, 32406909]; AQP9 [PMID 11972053, 19341753, 32406909]; AS3MT [PMID 28537708, 32406909]; CTSL [PMID 23968587, 32406909]; GSTO1 [PMID 16930657, 32406909]; PNP [PMID 12928150, 19248796, 32406909]; SLCO1B1 [PMID 16479312, 32406909].
ZNF704 is affected by 17beta-estradiol [PMID 30165855, 31614463]; Delta(9)-tetrahydrocannabinol [PMID 29691375]; FR900359 [PMID 37730182]; N(alpha)-methyl-L-tryptophan [PMID 31054353]; Resveratrol [PMID 23557933]; acrylamide [PMID 32763439]; afimoxifene [PMID 21233418]; aflatoxin B1 [PMID 27153756]; amiodarone [PMID 19774075]; aristolochic acid A [PMID 33212167]; arsenite(3-) [PMID 32406909]; benzo[a]pyrene [PMID 27901495]; cisplatin [PMID 27392435]; cyclosporin A [PMID 25562108, 27989131]; dioxygen [PMID 26516004]; dorsomorphin [PMID 27188386]; doxorubicin [PMID 29803840]; entinostat [PMID 26272509, 27188386]; estrogen [PMID 21233418]; geldanamycin [PMID 26705709]; genistein [PMID 26865667]; lead(0) [PMID 28903495]; methylmercury chloride [PMID 28001369]; microcystin-LR [PMID 29518473]; nickel atom [PMID 24768652, 25583101].
ZNF704 is affected by p-chloromercuribenzoic acid [PMID 26272509, 27188386]; torcetrapib [PMID 23228038]; triclosan [PMID 30510588]; valproic acid [PMID 23179753, 25192806, 25979313, 27188386, 28001369]; vorinostat [PMID 27188386].
ZNF704 is in a complex with G3BP1.